Organism: Shewanella oneidensis (strain ATCC 700550 / JCM 31522 / CIP 106686 / LMG 19005 / NCIMB 14063 / MR-1)

Sub-pathway: dimethylallyl diphosphate from (2E)-4-hydroxy-3-methylbutenyl diphosphate
Step 1 of 1: 4-hydroxy-3-methylbut-2-enyl diphosphate reductase, gene ispH (SO_3529), UniProt Q8EBI7, EC 1.17.7.4
  isopentenyl diphosphate + 2 oxidized [2Fe-2S]-[ferredoxin] + H2O = (2E)-4-hydroxy-3-methylbut-2-enyl diphosphate + 2 reduced [2Fe-2S]-[ferredoxin] + 2 H(+) [RHEA:24488]
  dimethylallyl diphosphate + 2 oxidized [2Fe-2S]-[ferredoxin] + H2O = (2E)-4-hydroxy-3-methylbut-2-enyl diphosphate + 2 reduced [2Fe-2S]-[ferredoxin] + 2 H(+) [RHEA:24825]
  Cofactors: [4Fe-4S] cluster
  Function: Catalyzes the conversion of 1-hydroxy-2-methyl-2-(E)-butenyl 4-diphosphate (HMBPP) into a mixture of isopentenyl diphosphate (IPP) and dimethylallyl diphosphate (DMAPP). Acts in the terminal step of the DOXP/MEP pathway for isoprenoid precursor biosynthesis.
  Evidence for the pathway: by sequence model

Pathway: dimethylallyl diphosphate biosynthesis (isoprenoid biosynthesis) in Shewanella oneidensis (strain ATCC 700550 / JCM 31522 / CIP 106686 / LMG 19005 / NCIMB 14063 / MR-1).
